Candidate Homo sapiens genes, from OCR of the figure and alias matching: RBX1, CUL3, KEAP1, MAF

Caption: KEAP1-NRF2-ARE pathway.In physiological conditions (left), KEAP1 binds NRF2 and leads to its proteosomal degradation after ubiquitination by CUL3 and RBX1. In oxidative stress condition (right), reactive oxygen species will modify cysteines residues of KEAP1. This configuration change allows the dissociation of the KEAP1-NRF2 dimer and the NRF2 translocation into the nucleus. Then NRF2 binds the ARE DNA domain upstream of cytoprotective genes to enhance their expression. Created with BioRender.com. ARE: Antioxidant response element; CUL3: Cullin-3; Cys: cystein; KEAP1: Kelch-like ECH-associated protein 1; Maf: musculo aponeurotic fibrosarcoma proteins; NRF2: nuclear factor erythroid related factor 2; RBX1: recruiting ubiquitin enzyme E2; ROS: reactive oxygen species.
Paper: NRF2 signaling cascade in amyotrophic lateral sclerosis: bridging the gap between promise and reality. Pauline Tarot, et al. Neural Regen Res. 2024 May;19(5):NA. PMC10749620, F3
Pathway figure: KEAP1-NRF2-ARE pathway
